Reactions and enzymes of one metabolic pathway
1. (7,8-dihydropterin-6-yl)methyl diphosphate + 4-aminobenzoate = diphosphate + 7,8-dihydropteroate
   enzyme: dihydropteroate synthase (EC 2.5.1.15) [Saccharomyces cerevisiae S288C FOL1; Escherichia coli K-12 folP; Arabidopsis thaliana CytHPPK/DHPS, MitHPPK/DHPS; Bacillus subtilis subsp. subtilis str. 168 sul]
   note: natural substrates
   ids: KEGG R03067; MetaCyc H2PTEROATESYNTH-RXN; SABIO-RK 2910; BRENDA BR47663
2. ATP + 5,6,7,8-tetrahydropteroate + Glu = ADP + phosphate + 5,6,7,8-terahydropteroyl-Glu
   enzyme: dihydrofolate synthase (EC 6.3.2.12) [Saccharomyces cerevisiae S288C FOL3; Escherichia coli K-12 folC; Arabidopsis thaliana DHFS; Bacillus subtilis subsp. subtilis str. 168 folC]; tetrahydrofolate synthase (EC 6.3.2.17) [Homo sapiens FPGS; Mus musculus Fpgs; Saccharomyces cerevisiae S288C RMA1, MET7; Escherichia coli K-12 folC; Arabidopsis thaliana FPGS1, FPGS2, FPGS3; Bacillus subtilis subsp. subtilis str. 168 folC]
   note: natural substrates
   ids: MetaCyc RXN2DNV-43; BRENDA BS469
3. tetrahydropteroate + FAD + H+ = 7,8-dihydropteroate + FADH2
   enzyme:  (EC 1.5.8)
   note: natural substrates
   ids: MetaCyc RXN2DNV-42
Gene names in square brackets are Swiss-Prot proteins with that EC number.

Pathway: tetrahydrofolate biosynthesis II (MetaCyc pathway; reactions matched in BKMS-react)